Pathway: urate degradation
Organism: Macaca fascicularis (Crab-eating macaque) (Cynomolgus monkey)

Class: Purine metabolism

Sub-pathway: (S)-allantoin from urate
Step 1 of 3: Uricase, gene UOX, UniProt Q8MHW6, EC 1.7.3.3
  urate + O2 + H2O = 5-hydroxyisourate + H2O2 [RHEA:21368]
  Location: Peroxisome
  Function: Catalyzes the oxidation of uric acid to 5-hydroxyisourate, which is further processed to form (S)-allantoin.
